Pathway: NAD(+) biosynthesis
Organism: Caldanaerobacter subterraneus subsp. tengcongensis (strain DSM 15242 / JCM 11007 / NBRC 100824 / MB4) (Thermoanaerobacter tengcongensis)

Class: Cofactor biosynthesis

Sub-pathway: deamido-NAD(+) from nicotinate D-ribonucleotide
Step 1 of 1: Probable nicotinate-nucleotide adenylyltransferase, gene nadD (TTE0918), UniProt Q8RBA4, EC 2.7.7.18
  nicotinate beta-D-ribonucleotide + ATP + H(+) = deamido-NAD(+) + diphosphate [RHEA:22860]
  Evidence for the pathway: by sequence model
